Reaction catalysed:
- (7R)-7-(4-carboxybutanamido)cephalosporanate + H2O = (7R)-7-aminocephalosporanate + glutarate
Rhea reactions: (7R)-7-(4-carboxybutanamido)cephalosporanate + H2O = (7R)-7-aminocephalosporanate + glutarate (RHEA:23508)

Swiss-Prot proteins (4 in 4 organisms):
- Brevundimonas diminuta (Pseudomonas diminuta): Q9L5D6
- Pseudomonas sp. (strain SE83): acyI (P15557)
- Pseudomonas sp. (strain SY-77): P07662
- Pseudomonas sp. (strain V22): acyI (Q05053)

This is EC 3.5.1.93, glutaryl-7-aminocephalosporanic-acid acylase.
Other names: 7beta-(4-carboxybutanamido)cephalosporanic acid acylase; CA; cephalosporin acylase; cephalosporin C acylase; GA; GCA; GL-7-ACA acylase; glutaryl-7-ACA acylase; glutaryl-7-aminocephalosporanic acid acylase
Class: Hydrolases (EC 3.-.-.-) > Acting on carbon-nitrogen bonds, other than peptide bonds (EC 3.5.-.-) > In linear amides (EC 3.5.1.-)
Comments:
- Forms 7-aminocephalosporanic acid, a key intermediate in the synthesis of cephem antibiotics.
- It reacts only weakly with cephalosporin C.
